Pathway figure: Retinoic acid (RA) synthesis and signaling activation during in vitro cardiac differentiation
Paper: Reorganization of Metabolism during Cardiomyogenesis Implies Time-Specific Signaling Pathway Regulation. María Julia Barisón, et al. Int J Mol Sci. 2021 Feb;22(3):1330. PMC7869011, F4
Text mining of the figure suggests these Homo sapiens genes: RBP1, RBP4, RDH10, LRAT, RARA, RARB, RXRG

Caption: Retinoic acid (RA) synthesis and signaling activation during in vitro cardiac differentiation. (A) Comparison of DEGs identified in the RA signaling pathway at the mesoderm (D1 × D4) and cardiac progenitor (D4 × D9) commitment stages. (B) Fold change values (log) of the DEGs from the D1 × D4, D4 × D9 and D0 × D15 comparisons. (C) Heatmaps representing the gene expression profiles (log2 RPKM values) of DEGs related to RA signaling. Red boxes indicate upregulated genes, while green boxes indicate downregulated genes. Rol: retinol, Ral: retinal. Adapted from Ingenuity Pathway Analysis.
